Source: MetaCyc pathway diagram

Processes:
1. α-D-sedoheptulopyranose 7-phosphate => phosphate + 2-epi-5-epi-valiolone
   catalysed by: 2-epi-5-epi-valiolone synthase; ValA
2. 2-epi-5-epi-valiolone => 5-epi-valiolone
   catalysed by: ValD
3. 5-epi-valiolone => valienone + H2O
4. ATP + valienone => ADP + valienone 7-phosphate + H+
   catalysed by: ValC
5. A(H2) + valienone 7-phosphate => A + valienol 7-phosphate
6. valienol 7-phosphate => valienol 1-phosphate
7. GTP + valienol 1-phosphate + H+ => GDP-valienol + diphosphate
   catalysed by: VldB
8. H+ + NADH + valienone 7-phosphate => validone 7-phosphate + NAD+
   catalysed by: ValN
9. validone 7-phosphate + glu => 2-oxoglutarate + validamine 7-phosphate
   catalysed by: ValM
10. validamine 7-phosphate + GDP-valienol => validoxylamine A 7'-phosphate + GDP + H+
   catalysed by: VldE
11. validoxylamine A 7'-phosphate + H2O => validoxylamine A + phosphate
   catalysed by: VldH
12. validoxylamine A + UDP-α-D-glucose => H+ + validamycin A + UDP
   catalysed by: VldK
13. 2-oxoglutarate + O2 + validamycin A => succinate + CO2 + validamycin B
   catalysed by: VldW

The pathway described above is: validamycin biosynthesis

Identifier: PWY-5818
